BCL2L2
Type: protein
Organism: Homo sapiens
Identifier: Q92843
Protein name: Bcl-2-like protein 2

Curated causal relations that act on it:
- BAD (Bcl2-associated agonist of cell death) down-regulates BCL2L2 by binding.
  Evidence (PMID 15694340; Homo sapiens): Bad, however, bound tightly to bcl-2, bcl2l1, and bcl2l2.
- BBC3 (Bcl-2-binding component 3, isoforms 1/2) down-regulates BCL2L2 by binding.
  Evidence (PMID 15694340; Homo sapiens): Only bimbh3 and bbc3 had comparable strong affinitiesfor all the prosurvival proteins. The members that promote cell survival, including mammalian bcl-2, bcl-xl,bcl-w, mcl-1, and a1.
- BCL2L11 (Bcl-2-like protein 11) down-regulates BCL2L2 by binding.
  Evidence (PMID 15694340; Homo sapiens): Bim binds prosurvival proteins comparably. The members that promote cell survival, including mammalian bcl-2, bcl-xl,bcl-w, mcl-1, and a1.
- 4-[4-[[2-(4-chlorophenyl)-5,5-dimethyl-1-cyclohexenyl]methyl]-1-piperazinyl]-N-[4-[[(2R)-4-(4-morpholinyl)-1-(phenylthio)butan-2-yl]amino]-3-(trifluoromethylsulfonyl)phenyl]sulfonylbenzamide (chemical) down-regulates BCL2L2 by chemical inhibition.
  Evidence (Other; Homo sapiens; Selleck)
- ABT-737 (chemical) down-regulates BCL2L2 by chemical inhibition.
  Evidence (Other; Homo sapiens; Selleck)
  Evidence (PMID 17200714; Homo sapiens): A cell-permeant compound, abt-737, binds with high affinity to bcl2, bcl2l1, and bcl2l2, antagonizes their antiapoptotic function, and induces apoptosis in select human tumor cell lines, primary patient-derived cells.
- Obatoclax mesylate (chemical) down-regulates the activity of BCL2L2 by chemical inhibition.
  Evidence (PMID 23515850; in vitro): Obatoclax and its predecessor analogs bind to BCL-2, BCL-XL, BCL-w, BCL-B, BFL-1, and MCL-1 in vitro